# Hydrogen Sulfide Biosynthesis I (PW002066)

Organism: Escherichia coli K-12 MG1655
Source: ECMDB

## Proteins
3-mercaptopyruvate sulfurtransferase (sseA, b2521, P31142); Aspartate aminotransferase (aspC, b0928, P00509); Cystine-binding periplasmic protein (fliY, b1920, P0AEM9); Inner membrane amino-acid ABC transporter permease protein yecS (yecS, b1918, P0AFT2); Uncharacterized amino-acid ABC transporter ATP-binding protein yecC (yecC, b1917, P37774)

## Metabolites
3-Mercaptopyruvic acid; ADP; Adenosine triphosphate; Hydrogen ion; Hydrogen sulfide; L-Cysteine; L-Glutamate; Oxoglutaric acid; Phosphate; Pyruvic acid; Water

## Reactions of these enzymes among the pathway's metabolites
1. 3-Mercaptopyruvic acid => Pyruvic acid + Hydrogen sulfide; enzyme: 3-mercaptopyruvate sulfurtransferase (sseA)